Reaction: S-Adenosyl-L-methionine + 5-Hydroxyindoleacetate <-> S-Adenosyl-L-homocysteine + 5-Methoxyindoleacetate (SABIO-RK)